ZNF691 (zinc finger protein 691)
Signalling relations curated in SPIKE. Organism: Homo sapiens.

- Interacts with: HAP1 (IP) [PMID 16169070, 16713569]